succinate-semialdehyde dehydrogenase / glutarate-semialdehyde dehydrogenase
KEGG ortholog K00135
Symbol: gabD
EC: 1.2.1.16, 1.2.1.79, 1.2.1.20

[Reactions catalysed]
- Succinate semialdehyde + NAD+ + H2O <=> Succinate + NADH + H+ (R00713)
- Succinate semialdehyde + NADP+ + H2O <=> Succinate + NADPH + H+ (R00714)
- 5-Oxopentanoate + NAD+ + H2O <=> Glutarate + NADH + H+ (R02401)

[Pathways]
- Alanine, aspartate and glutamate metabolism (map00250)
- Lysine degradation (map00310)
- Tyrosine metabolism (map00350)
- Butanoate metabolism (map00650)
- Nicotinate and nicotinamide metabolism (map00760)
- Metabolic pathways (map01100)
- Microbial metabolism in diverse environments (map01120)

[Modules]
- GABA (gamma-Aminobutyrate) shunt (M00027)
- Lysine degradation, bacteria, L-lysine => succinate (M00956)
- Lysine degradation, bacteria, L-lysine => glutarate => succinate/acetyl-CoA (M00957)

[Functional classification]
- Enzymes > 1. Oxidoreductases > 1.2  Acting on the aldehyde or oxo group of donors > 1.2.1  With NAD+ or NADP+ as acceptor > 1.2.1.16  succinate-semialdehyde dehydrogenase [NAD(P)+]
- Enzymes > 1. Oxidoreductases > 1.2  Acting on the aldehyde or oxo group of donors > 1.2.1  With NAD+ or NADP+ as acceptor > 1.2.1.20  glutarate-semialdehyde dehydrogenase
- Enzymes > 1. Oxidoreductases > 1.2  Acting on the aldehyde or oxo group of donors > 1.2.1  With NAD+ or NADP+ as acceptor > 1.2.1.79  succinate-semialdehyde dehydrogenase (NADP+)

[Genes in model organisms]
- Saccharomyces cerevisiae (budding yeast): UGA2
- Escherichia coli K-12 MG1655: gabD
- Bacillus subtilis subsp. subtilis 168: gabD
- Schizosaccharomyces pombe (fission yeast): ssd2, ssd1
- Mycobacterium tuberculosis H37Rv: gabD1, gabD2
- Pseudomonas aeruginosa PAO1: gabD
- Synechocystis sp. PCC 6803: gabD

[Cross-references]
- COG: COG1012
- GO: 0009013 0036243 0047949

[References]
- Bartsch K et al. Molecular analysis of two genes of the Escherichia coli gab cluster: nucleotide sequence of the glutamate:succinic semialdehyde transaminase gene (gabT) and characterization of the succinic semialdehyde dehydrogenase gene (gabD). J Bacteriol 172:7035-42 (1990) PMID:2254272
- Yamanishi Y et al. Prediction of missing enzyme genes in a bacterial metabolic network. Reconstruction of the lysine-degradation pathway of Pseudomonas aeruginosa. FEBS J 274:2262-73 (2007) doi:10.1111/j.1742-4658.2007.05763.x
